Molecular network generated by Ingenuity Pathway Analysis (IPA) of highly significant gene changes in human RPE cells after in vitro stimulation with AGE (10 μg/mL)
Immuno-modulatory Effect of IFN-gamma in AMD and its Role as a Possible Target for Therapy. Kailun Jiang, et al. J Clin Exp Ophthalmol. 2013 Feb 26;Suppl 2:0071-0076. PMC4071053, F2

Molecular network generated by Ingenuity Pathway Analysis (IPA) of highly significant gene changes in human RPE cells after in vitro stimulation with AGE (10 μg/mL). Colored symbols represent genes that were significantly highly upregulated (red) with decreasing relative levels indicated by lighter shades (pink and light pink) or downregulated (green) in our data set []. The white entries are molecules from the Ingenuity database, inserted to connect all relevant molecules in a single network. Solid lines indicate known direct physical relationships between molecules, while dashed lines indicate known indirect functional relationships. Note the chemokine, CXCL11, and RSAD2 (viperin) are shown to be highly upregulated in this network, and were also associated with drusen in postmortem donor eyes []. The top two functionalities identified by Ingenuity for this molecular network are “Interferon Signaling,” “Role of Pattern Recognition Receptors in Recognition of Bacteria and Viruses”.

Text mining of the figure suggests these Homo sapiens genes: ANGPTL1, CXCL11, CCL5, PNPT1, IFNG, EIF2AK2, IFIT1, RSAD2, IFIT3, USP18, DTX3L, STAT1, IFIT2, PARP9, IFIH1, MX2, SP110, XAF1
